Reaction: phosphoenolpyruvate:D-Man-beta-(1->4)-GlcA-beta-(1->2)-D-Man-alpha-(1->3)-D-Glc-beta-(1->4)-D-Glc-alpha-1-diphospho-ditrans,octacis-undecaprenol 4,6-O-(1-carboxyethan-1,1-diyl)transferase
KEGG reaction R09760

## Equation
Phosphoenolpyruvate + D-Man-beta-(1->4)-GlcA-beta-(1->2)-D-Man-alpha-(1->3)-D-Glc-beta-(1->4)-D-Glc-alpha-1-diphospho-ditrans,octacis-undecaprenol <=> 4,6-CH3(COO-)C-D-Man-beta-(1->4)-D-GlcA-beta-(1->2)-D-Man-alpha-(1->3)-D-Glc-beta-(1->4)-D-Glc-alpha-1-diphospho-ditrans,octacis-undecaprenol + Orthophosphate

## Compounds
  Orthophosphate (C00009, H3PO4)
  Phosphoenolpyruvate (C00074, C3H5O6P)
  D-Man-beta-(1->4)-GlcA-beta-(1->2)-D-Man-alpha-(1->3)-D-Glc-beta-(1->4)-D-Glc-alpha-1-diphospho-ditrans,octacis-undecaprenol (C19857, C85H140O33P2)
  4,6-CH3(COO-)C-D-Man-beta-(1->4)-D-GlcA-beta-(1->2)-D-Man-alpha-(1->3)-D-Glc-beta-(1->4)-D-Glc-alpha-1-diphospho-ditrans,octacis-undecaprenol (C19870, C88H142O35P2)

## Substrate-product pairs
  D-Man-beta-(1->4)-GlcA-beta-(1->2)-D-Man-alpha-(1->3)-D-Glc-beta-(1->4)-D-Glc-alpha-1-diphospho-ditrans,octacis-undecaprenol / 4,6-CH3(COO-)C-D-Man-beta-(1->4)-D-GlcA-beta-(1->2)-D-Man-alpha-(1->3)-D-Glc-beta-(1->4)-D-Glc-alpha-1-diphospho-ditrans,octacis-undecaprenol (RC02630)

## Enzymes
  xanthan ketal pyruvate transferase (EC 2.5.1.95)

## Cross-references
  RHEA: 31506
